Organism: Ruthia magnifica subsp. Calyptogena magnifica

Member: Thymidylate synthase, gene thyA (Rmag_0616), UniProt A1AWQ8, EC 2.1.1.45
  dUMP + (6R)-5,10-methylene-5,6,7,8-tetrahydrofolate = 7,8-dihydrofolate + dTMP [RHEA:12104]
  Location: Cytoplasm
  Evidence for the pathway: by sequence model

Pathway: dTTP biosynthesis (pyrimidine metabolism) in Ruthia magnifica subsp. Calyptogena magnifica.
